Anticancer properties, mechanisms, and metabolic pathways of glucosinolate-derived metabolites
The Chemopreventive and Anticancer Potential of Glucosinolates and Their Hydrolysis Products from Cruciferous Vegetables. Mateusz Labudda, et al. Nutrients. 2026 Mar;18(5). PMC12987301, F2

Anticancer properties, mechanisms, and metabolic pathways of glucosinolate-derived metabolites. The diagram illustrates the examples of plant sources of glucosinolates (e.g., broccoli, Camelina sativa, and Brussels sprouts) and their bioconversion into bioactive metabolites, such as isothiocyanates (ITCs) and sulforaphane (SFN). These compounds exert multilevel anticancer effects, including direct cytotoxic activity, the activation of the nuclear factor erythroid 2-related factor 2 (Nrf2) pathway, epigenetic modulation, and the regulation of gene expression. Together, these mechanisms strengthen antioxidant defenses, promote the upregulation of pro-apoptotic genes, restore the activity of tumor suppressor genes, inhibit cancer cell migration and invasion, and reduce the self-renewal capacity of malignant cells. Overall, the figure illustrates the integrated, multi-target anticancer actions of glucosinolate (GLS)-derived metabolites. GBS: glucobrassicin; I3C: indole-3-carbinol; DIM: 3,3′-diindolylmethane; NQO1: NAD(P)H quinone dehydrogenase 1; FOX: forkhead box; GCLC: glutamate-cysteine ligase catalytic subunit; GST: glutathione S-transferase; QR: quinone reductase; MRP-1: multidrug-resistance-associated protein-1; and MMP-28: matrix metalloproteinase 28

Possible Homo sapiens genes, matched automatically to the figure's text: SFN, NQO1, GCLC, GLS
